Caption: The flavonoid biosynthetic pathway in A. roxburghii. Bold words indicate the key enzymes in flavonoid biosynthesis. Compounds in the box show flavones, flavonols and flavonol-glycosides studied in this study.
Paper: Combined Metabolome and Transcriptome Analyses Reveal the Effects of Mycorrhizal Fungus Ceratobasidium sp. AR2 on the Flavonoid Accumulation in Anoectochilus roxburghii during Different Growth Stages. Ying Zhang, et al. Int J Mol Sci. 2020 Jan;21(2):564. PMC7013922, F8
Pathway figure: Flavonoid biosynthetic pathway in A
